Pathway: dTTP biosynthesis
Organism: Mesoplasma florum (strain ATCC 33453 / NBRC 100688 / NCTC 11704 / L1) (Acholeplasma florum)

Class: Pyrimidine metabolism

Member: Thymidylate synthase, gene thyA (Mfl419), UniProt Q6F145, EC 2.1.1.45
  dUMP + (6R)-5,10-methylene-5,6,7,8-tetrahydrofolate = 7,8-dihydrofolate + dTMP [RHEA:12104]
  Location: Cytoplasm
  Function: Catalyzes the reductive methylation of 2'-deoxyuridine-5'-monophosphate (dUMP) to 2'-deoxythymidine-5'-monophosphate (dTMP) while utilizing 5,10-methylenetetrahydrofolate (mTHF) as the methyl donor and reductant in the reaction, yielding dihydrofolate (DHF) as a by-product. This enzymatic reaction provides an intracellular de novo source of dTMP, an essential precursor for DNA biosynthesis.
  Evidence for the pathway: by sequence model
